Relations of Homo sapiens IGLL3P in Comparative Toxicogenomics Database, through Pathway Commons
This database curates links between chemicals and genes. Its gene-to-gene pairs are inferred by rule, often only because both genes are linked to the same chemical, so the cited papers may not show a direct effect.

IGLL3P has its expression controlled by INS [PMID 28628672].
IGLL3P is affected by 17beta-estradiol [PMID 21632981]; 3-isobutyl-1-methyl-7H-xanthine [PMID 28628672]; 4,4'-sulfonyldiphenol [PMID 28628672]; Zinc deficiency [PMID 22171008]; benzo[a]pyrene [PMID 27901495]; bisphenol A [PMID 28628672]; bisphenol F [PMID 28628672]; cyclosporin A [PMID 21632981]; dexamethasone [PMID 28628672]; indometacin [PMID 28628672].